Pathway figure: MYC proteins and the p53/MDM2/p14ARFpathway
Paper: p53, SKP2, and DKK3 as MYCN Target Genes and Their Potential Therapeutic Significance. Lindi Chen, et al. Front Oncol. 2012;2:173. PMC3508619, F1
Automatic matches of the figure's words to Homo sapiens gene names (unchecked): MYCN, MDM2, BAX

Caption: MYC proteins and the p53/MDM2/p14ARFpathway. In response to cellular stresses p53 can mediate the expression of genes involved in various cellular responses such as apoptosis (e.g., BAX, NOXA, and PUMA), cell cycle arrest (e.g., p21CIP1), differentiation, DNA repair or senescence. p53, MDM2 and p14ARF form an autoregulatory feedback loop to tightly regulate p53 expression and activity. p14ARF can be activated in response to aberrant oncogenic factors such as c-MYC, and possibly MYCN (as indicated by the dashed line). p14ARF can also exhibit p53-independent tumor suppressor activity by directly binding and inhibiting the activity of c-MYC and MYCN. Both p53 and MDM2 are direct target genes of MYCN. MDM2 can regulate MYCN mRNA stability and translation, thereby forming a positive feedback loop.
